MNXR116935: RXN-11431.c

Reaction: (Z)-1-(L-cysteinylglycin-S-yl)-N-hydroxy-omega-(methylsulfanyl)pentan-1-imine + L-glutamate = (Z)-1-(glutathion-S-yl)-N-hydroxy-omega-(methylsulfanyl)pentan-1-imine + H2O
Mass and charge balanced.
Compounds:
- (Z)-1-(L-cysteinylglycin-S-yl)-N-hydroxy-omega-(methylsulfanyl)pentan-1-imine (MNXM10337; metacycM:CPD-12394), C11H21N3O4S2, charge 0, SMILES CSCCCC/C(=N/O)SC[C@H]([NH3+])C(=O)NCC(=O)[O-]
- L-glutamate (MNXM741173; chebi:29985), C5H8NO4, charge -1, SMILES [NH3+][C@@H](CCC(=O)[O-])C(=O)[O-]
- (Z)-1-(glutathion-S-yl)-N-hydroxy-omega-(methylsulfanyl)pentan-1-imine (MNXM10338; metacycM:CPD-12393), C16H27N4O7S2, charge -1, SMILES CSCCCC/C(=N/O)SC[C@H](NC(=O)CC[C@H]([NH3+])C(=O)[O-])C(=O)NCC(=O)[O-]
- H2O (WATER; mnx:WATER), H2O, charge 0, SMILES [H]O[H]
EC numbers: 3.4.19.16 (glucosinolate gamma-glutamyl hydrolase)

The same reaction in each source database:
- MetaCyc RXN-11431: (Z)-1-(glutathion-S-yl)-N-hydroxy-omega-(methylsulfanyl)pentan-1-imine + H2O => (Z)-1-(L-cysteinylglycin-S-yl)-N-hydroxy-omega-(methylsulfanyl)pentan-1-imine + L-glutamate
- ModelSEED rxn21820 (RXN-11431.c): H2O + 5-methylthiopentylhydroximoyl-glutathione = L-Glutamate + 5-methylthiopentylhydroximoyl-cysteinylglycine
